anethole
Periplaneta americana, Comparative Toxicogenomics Database, MeSH C006578

Interactions in context:
- anethole inhibits the reaction [OAMB protein binds to Yohimbine] (PMID 15986384)
- anethole promotes the reaction [OAMB protein results in increased transport of Calcium] (PMID 15986384)
